Organism: Homo sapiens
Source: miRTarBase
Content: experimentally tested microRNA to target interactions; genes are those of the organism named

Repressed targets with strong evidence (42):
- MT-CO2 (mitochondrially encoded cytochrome c oxidase II): qRT-PCR, Luciferase reporter assay, Western blot (site UUACUUGA); PMID 25483152
- ATF2 (activating transcription factor 2): Luciferase reporter assay, Western blotting, Immunofluorescence, qRT-PCR (site UAAAUUUUUUUUUUUUACUUGAA); PMID 32476275
- MIEN1 (migration and invasion enhancer 1): Luciferase reporter assay (site AGAGCCAGUAAUGGAGAAAAACCC, AGAGCCACAUUAACCUCUUAAACCC); PMID 26827826
- SMAD1 (SMAD family member 1): Luciferase reporter assay (site CTTGCATGTACTTGA, CTTGCTACATGAACT); PMID 27027434
- HAS2 (hyaluronan synthase 2): Luciferase reporter assay (site aucacugcugcugggacuugaac, aucacugcugcugggctggtcac); PMID 26887530
- TCF7L2 (transcription factor 7 like 2): Luciferase reporter assay, Western blotting, Immunofluorescence; PMID 32579400
- CD38 (CD38 molecule): Luciferase reporter assay, Western blotting, Immunoprecipitaion (IP), qRT-PCR, ELISA (site UGAUUUCAGACUGAAUACUUGAAAG); PMID 31907356
- TAB1 (TGF-beta activated kinase 1 (MAP3K7) binding protein 1): Immunofluorescence, Luciferase reporter assay, qRT-PCR, Western blot (site AGAGAUAGAAAGGGAUACUUGAA, AGAGAUAGAAAGGGAAUGAACUU); PMID 24565101
- IGF1 (insulin like growth factor 1): Luciferase reporter assay; PMID 26847596
- RB1 (RB transcriptional corepressor 1): Luciferase reporter assay, qRT-PCR, Western blot (site AAAGUACCCAUCUAGUACUUGAA, GUCU-UCCAUGUAUCUUUUGAA); PMID 24027266
- PTEN (phosphatase and tensin homolog): Luciferase reporter assay; Luciferase reporter assay (site CACCAUGAAAAUAAACUUGAA, UGUUAGGGAAUUUUACUUGAA); Luciferase reporter assay, Western blotting, qRT-PCR, Immunohistochemistry (IHC), Immunofluorescence (site AAACTTGAAT//TTACTTGAAT//TTACTTGAAG//GTACTTGAAT); PMID 24161401, 24140453, 38434721
- CCNE1 (cyclin E1): Luciferase reporter assay, Western blot (site ugcuauggaaggugcuacuugac); PMID 22210897
- FH (fumarate hydratase): Luciferase reporter assay, qRT-PCR, Western blot (site UACUUGA); PMID 26078955
- CDK6 (cyclin dependent kinase 6): Luciferase reporter assay, Western blot (site uacccguuguacccuuacuugaa); PMID 22210897
- JAG1 (jagged canonical Notch ligand 1): Luciferase reporter assay; PMID 28203521
- ARL4C (ARF like GTPase 4C): Immunoblot, Luciferase reporter assay, qRT-PCR; PMID 22673513
- PTGS2 (prostaglandin-endoperoxide synthase 2): Luciferase reporter assay, Western blot, Reporter assay (site GUUUUGACUUCUUUUUACUUGAA, GUUUUGACUUCUUUUGCAGGTGG); Luciferase reporter assay, qRT-PCR, Western blot; Luciferase reporter assay, Western blot; PMID 20100477, 23374284, 27769043
- CCND2 (cyclin D2): PAR-CLIP, luciferasereporterassay, westernblotting (site uugUAUUCAGCGUACUUGAa); PMID 34096637
- NAMPT (nicotinamide phosphoribosyltransferase): Luciferase reporter assay, qRT-PCR, Western blot; PMID 23922874
- CHORDC1 (cysteine and histidine rich domain containing 1): Immunoblot, Luciferase reporter assay, qRT-PCR; PMID 25342750
- KPNA2 (karyopherin subunit alpha 2): Luciferase reporter assay, qRT-PCR, Western blot; Luciferase reporter assay, Immunohistochemistry, qRT-PCR, Western blot (site UACACUGAAACUAUACUUGAA, UACACUGAAACUAGAAUUUAC); PAR-CLIP, Luciferase reporter assay, qRT-PCR, Western blot; PMID 26204489, 27078844, 32512858
- PDE4A (phosphodiesterase 4A): Luciferase reporter assay, qRT-PCR, Western blot (site ACCUGGCCUUUCAGUUACUUGAG); PMID 26493444
- PLOD2 (procollagen-lysine,2-oxoglutarate 5-dioxygenase 2): Luciferase reporter assay (site AAAAAACUUUUUAAGUACUUGAA, UAAUGUAAAGGUUAAACUUGAAA); PMID 27310702
- ULK2 (unc-51 like autophagy activating kinase 2): Luciferase reporter assay (site ACCUGCUUGAA-UACUUGAA, ACCUGCUUGAA-TATGTGAA); PMID 26920049
- LARP1 (La ribonucleoprotein 1, translational regulator): Immunohistochemistry, Luciferase reporter assay, qRT-PCR, Western blot; PMID 26063484
- CDK8 (cyclin dependent kinase 8): Luciferase reporter assay, Western blotting, qRT-PCR; PMID 37205919
- HGF (hepatocyte growth factor): ELISA, Immunohistochemistry, Luciferase reporter assay, qRT-PCR, Western blot; PMID 28393839
- ST8SIA4 (ST8 alpha-N-acetyl-neuraminide alpha-2,8-sialyltransferase 4): Immunofluorescence, Luciferase reporter assay, qRT-PCR, Western blot; PMID 28032858
- CCN2 (cellular communication network factor 2): Luciferase reporter assay, qRT-PCR, Western blot; PMID 28079129
- GATA4 (GATA binding protein 4): Immunocytochemistry, Luciferase reporter assay, Northern blot, qRT-PCR, Western blot (site GAACAACUGGGUAGAACUUGAAG); PMID 22219180
- TLR4 (toll like receptor 4): qRT-PCR, Luciferase reporter assay (site UACUUGA); PMID 26222045
- PRKCD (protein kinase C delta): HITS-CLIP, luciferasereporterassay, westernblotting, qrt-pcr (site AAUCCUGUGUUUCAUUACUUGAAUG); PMID 31907356
- NR2C2 (nuclear receptor subfamily 2 group C member 2): Immunofluorescence, Luciferase reporter assay, qRT-PCR, Western blot (site AUGGUAGCAUCUGUGACUUGAAU, AUGGUAGCAUCUGUGUGAACUUUU); PMID 24565101
- DAPK1 (death associated protein kinase 1): Luciferase reporter assay, qRT-PCR, Western blotting (site UUUGGUCACUUCCCAUACUUGAA); PMID 33839982
- TCF4 (transcription factor 4): Luciferase reporter assay, Western blotting, Immunofluorescence; PMID 32579400
- USP9X (ubiquitin specific peptidase 9 X-linked): Luciferase reporter assay, Western blot, qRT-PCR (site CACAAUUUUACUUGAAAGCA--AAUUGGUAACUUGAAUGUG); Luciferase reporter assay, Western blot, qRT-PCR; PMID 24890815, 33767588
- EPHA2 (EPH receptor A2): Luciferase reporter assay, qRT-PCR, Western blot (site CATCGGCCAAGAATACTTGAA); Luciferase reporter assay (site CCAAGAAUACUUGA); Luciferase reporter assay, qRT-PCR, Western blot (site UACUUGAA); Luciferase reporter assay, qRT-PCR, Western blot; PMID 21264258, 26843134, 26191168, 27746866
- IGF1R (insulin like growth factor 1 receptor): Luciferase reporter assay; PMID 24161401
- COL1A2 (collagen type I alpha 2 chain): Luciferase reporter assay, qRT-PCR, Western blot (site UAAUAGUAUUUCAGAUACUUGAAG ); PMID 28079129
- TRAF5 (TNF receptor associated factor 5): Luciferase reporter assay (site CUCGGUUCAUUACCUCUUGUCC, CUCGGUUCAUUACCCCUCGCCC); PMID 26872428
- EZH2 (enhancer of zeste 2 polycomb repressive complex 2 subunit): Luciferase reporter assay, Microarray, QRTPCR, Western blotting (site ACUUUGAAUAAAGAA--UACUUGAA, ACUUUGAAUAAAGAAGATCGTCA); PMID 24815696
- ABCA1 (ATP binding cassette subfamily A member 1): Immunoblot, Luciferase reporter assay, qRT-PCR; PMID 22673513

Weak evidence from CLASH, PMID 23622248 (15):
- ACVR1B (activin A receptor type 1B)
- BCLAF1 (BCL2 associated transcription factor 1)
- DCAF10 (DDB1 and CUL4 associated factor 10)
- DERL1 (derlin 1)
- EEF1A1 (eukaryotic translation elongation factor 1 alpha 1)
- HIVEP3 (HIVEP zinc finger 3)
- HMGB1 (high mobility group box 1)
- IPO13 (importin 13)
- MANF (mesencephalic astrocyte derived neurotrophic factor)
- NAP1L1 (nucleosome assembly protein 1 like 1)
- PARP11 (poly(ADP-ribose) polymerase family member 11)
- PPP1CC (protein phosphatase 1 catalytic subunit gamma)
- SRPRA (SRP receptor subunit alpha)
- TRIM36 (tripartite motif containing 36)
- XRCC5 (X-ray repair cross complementing 5)

Weak evidence from HITS-CLIP, PMID 19536157 (5):
CSNK1A1 DIP2A PDE4DIP POLR2E PRKX

Weak evidence from HITS-CLIP, PMID 22473208 (56):
- SFXN1 (sideroflexin 1)
- METAP2 (methionyl aminopeptidase 2)
- ANKRD52 (ankyrin repeat domain 52)
- TOB1 (transducer of ERBB2, 1)
- UBR4 (ubiquitin protein ligase E3 component n-recognin 4)
- BCL7B (BAF chromatin remodeling complex subunit BCL7B)
- ZNF680 (zinc finger protein 680)
- SLC38A2 (solute carrier family 38 member 2)
- PNRC1 (proline rich nuclear receptor coactivator 1)
- SLC7A1 (solute carrier family 7 member 1)
- RCOR1 (REST corepressor 1)
- PPP4R3A (protein phosphatase 4 regulatory subunit 3A)
- PRKAA1 (protein kinase AMP-activated catalytic subunit alpha 1)
- IRF4 (interferon regulatory factor 4)
- BID (BH3 interacting domain death agonist)
- ARPP19 (cAMP regulated phosphoprotein 19)
- SSX2IP (SSX family member 2 interacting protein)
- TNRC6B (trinucleotide repeat containing adaptor 6B)
- TTK (TTK protein kinase)
- ZNF254 (zinc finger protein 254)
- RLF (RLF zinc finger)
- COX5A (cytochrome c oxidase subunit 5A)
- KPNA6 (karyopherin subunit alpha 6)
- ZDHHC18 (zDHHC palmitoyltransferase 18)
- OTUD1 (OTU deubiquitinase 1)
- NUCKS1 (nuclear casein kinase and cyclin dependent kinase substrate 1)
- CPSF2 (cleavage and polyadenylation specific factor 2)
- CHAF1A (chromatin assembly factor 1 subunit A)
- DYRK1A (dual specificity tyrosine phosphorylation regulated kinase 1A)
- EIF4G2 (eukaryotic translation initiation factor 4 gamma 2)
- MAN2A1 (mannosidase alpha class 2A member 1)
- HSPA13 (heat shock protein family A (Hsp70) member 13)
- EHD1 (EH domain containing 1)
- TNRC6A (trinucleotide repeat containing adaptor 6A)
- REEP4 (receptor accessory protein 4)
- UBN2 (ubinuclein 2)
- TMCC1 (transmembrane and coiled-coil domain family 1)
- DCTN4 (dynactin subunit 4)
- EP400 (E1A binding protein p400)
- ABHD2 (abhydrolase domain containing 2, acylglycerol lipase)
- AP1S3 (adaptor related protein complex 1 subunit sigma 3)
- SASS6 (SAS-6 centriolar assembly protein)
- WNT5A (Wnt family member 5A)
- PIK3R4 (phosphoinositide-3-kinase regulatory subunit 4)
- PDE4B (phosphodiesterase 4B)
- KLHL42 (kelch like family member 42)
- RASGRP3 (RAS guanyl releasing protein 3)
- ZSWIM6 (zinc finger SWIM-type containing 6)
- PIM1 (Pim-1 proto-oncogene, serine/threonine kinase)
- EIF5 (eukaryotic translation initiation factor 5)
- ACSL3 (acyl-CoA synthetase long chain family member 3)
- HNRNPA0 (heterogeneous nuclear ribonucleoprotein A0)
- KLHDC10 (kelch domain containing 10)
- NUDT19 (nudix hydrolase 19)
- PHAF1 (phagophore assembly factor 1)
- CHAC1 (ChaC glutathione specific gamma-glutamylcyclotransferase 1)

Weak evidence from HITS-CLIP, PMID 23313552 (5):
- ACBD5 (acyl-CoA binding domain containing 5)
- HYCC2 (hyccin PI4KA lipid kinase complex subunit 2)
- MTMR12 (myotubularin related protein 12)
- PLAC8 (placenta associated 8)
- UBE2H (ubiquitin conjugating enzyme E2 H)

Weak evidence from HITS-CLIP, PMID 23824327 (55):
ADM2 AGTPBP1 AKIRIN1 ALDH6A1 AQR ARHGEF39 BMPR1A C1orf50 CDK9 DCP1A DNAAF10 EFCAB14 FAM177A1 FAXC FMC1-LUC7L2 FPR1 GLTP HPSE HSPD1 KDELR1 LRRC27 LUC7L2 MCM8 MICA MTA3
MYOZ3 NUS1 NWD1 OCIAD2 ORC6 PDE4C PHAX PNPLA3 RBM48 RGS17 RHCG RNF11 RNF216 RPL37 SEPTIN14 SLC31A1 SLC35B3 SLFN13 SSBP2 SSR1 SSR3 TIMM29 TIPE1 TTLL12 TUBGCP5
UGGT1 ZKSCAN1 ZNF347 ZNF566 ZNF860

Weak evidence from HITS-CLIP, PMID 27418678 (2):
- TNFSF10 (TNF superfamily member 10)
- ZNF134 (zinc finger protein 134)

Weak evidence from HITS-CLIP, PMID 28735896 (1):
PCK1

Weak evidence from Microarray, PMID 19088304 (1547):
AAMDC ABCA6 ABCB6 ABCD1 ABCD4 ABCF1 ABCG2 ABCG4 ACAA2 ACADM ACADS ACADSB ACBD3 ACE2 ACOX2 ACSF2 ACTR5 ACTR8 ADAM18 ADAM29 ADAM9 ADAMTS1 ADAMTS12 ADAP2 ADGB
ADGRE5 ADGRG6 ADGRL2 ADI1 ADNP ADPGK ADRA2A AEN AFAP1 AGL AGMAT AGT AGTR1 AIFM1 AK4 AKAP5 AKT1 ALG3 ALG9 ALKBH4 ALPI ALPK3 ALX1 AMDHD2 ANAPC1
ANAPC13 ANKRD13C-DT ANKRD36B ANKRD36BP1 ANKRD40CL ANKRD46 ANO2 ANXA1 ANXA3 ANXA5 ANXA8 ANXA8L1 AOX1 AP3M2 APBB2 APOF APOO ARAP2 ARFIP2 ARFRP1 ARHGAP44 ARHGEF5 ARID3B ARL17A ARL4A
ARL5A ARL8B ARMC1 ARMC7 ARMC8 ARMCX2 ARNT2 ARPC5 ARRB1 ASF1B ASNS ASPM ASPN ASTN2 ASXL3 ATAD2B ATAT1 ATF3 ATP1A1 ATP1A3 ATP2A2 ATP5MJ ATP6AP1 ATP6AP2 ATP6V0D1
ATP6V1A ATP7B ATXN2L AUP1 B3GALT1 BABAM1 BACE1 BAG3 BAHD1 BATF BATF3 BBLN BCHE BCL11B BCL3 BGLAP BLNK BLOC1S5 BLVRB BMP2 BMP8B BNC1 BNC2 BOLA2 BOLA2B
BORCS6 BRD3 BRD4 BRD8 BRDT BRSK2 BTBD8 BTG1 BTG2 BTN3A3 BUD31 C11orf16 C1D C1GALT1C1 C1orf216 C1QB C1QTNF1 C3 C5AR1 C6orf15 C8orf33 CA1 CA11 CA9 CAAP1
CAB39L CACNA1S CACNB2 CACNG3 CAD CADM1 CAMK4 CAMKMT CAPN9 CARD14 CARS2 CASD1 CASP3 CASP4 CASP7 CASP8 CASP9 CASQ1 CATSPERB CAV1 CAV2 CBLC CBLL1 CBX6 CBY1
CCDC144A CCDC15 CCDC170 CCDC181 CCDC25 CCDC28A CCL2 CCL27 CCL7 CCN1 CCN6 CCNB1IP1 CCND1 CCNDBP1 CCNI CCNL2 CCR6 CCSER2 CCT7 CD248 CD28 CD36 CDC14B CDC25B CDC50A
CDC50B CDCA3 CDH1 CDH5 CDH9 CDIPT CDK14 CDK18 CDK19 CDK2 CDK2AP2 CDK5R1 CDKL2 CDKN2D CELA3B CEMIP2 CEMP1 CEND1 CENPQ CEP83 CEP85 CERK CES3 CFI CH25H
CHD9 CHM CHMP3 CHMP6 CHMP7 CHPF CHST12 CHST15 CHST4 CHST7 CIAO1 CIB1 CISH CLEC2B CLIC2 CLINT1 CLOCK CLSTN1 CLSTN2 CLTA CMC2 CMC4 CMKLR2 CMPK1 CMTM6
CNIH4 CNNM2 CNPY3 CNTFR CNTLN CNTRL COA4 COASY COL15A1 COL4A2 COL4A4 COL4A5 COL5A1 COLEC12 COMMD3 COPZ2 COQ2 COQ9 COX7A2L COX8A CPA1 CPA4 CPB2 CPM CPN2
CRADD CREG1 CRELD1 CRIM1 CRIP2 CRLF1 CRTAM CRYAA CRYGC CRYL1 CRYZ CSGALNACT2 CSN3 CSNK1G1 CSPG5 CST2 CST3 CTDNEP1 CTH CTNS CTSD CTSV CTSZ CXADR CXCL13
CXCL6 CXCL9 CXCR1 CXCR4 CXCR6 CXorf38 CYB561D2 CYB5R4 CYBRD1 CYLC2 CYP11B2 CYP24A1 CYP27B1 CYP2D6 CYP2D7 CYP2F1 CYP4A11 CYP4A22 CYP4F11 CYP4F8 CYTH1 CYTH2 CYTIP DAB2 DBNL
DCAF16 DCBLD2 DCHS2 DCSTAMP DCTD DCTN3 DCTPP1 DCUN1D2 DDB2 DDX25 DDX60 DEFA1 DEFA3 DEFB4A DEFB4B DELEC1 DERA DGAT1 DGKI DGKZ DHODH DHRS11 DHX30 DHX35 DIABLO
DIS3 DLGAP4 DMAC2 DMXL2 DNAJA2 DNAJA3 DNAJB4 DNAJC12 DNAJC2 DNAJC6 DNAL4 DNMBP DOCK10 DONSON DPF3 DPM1 DPPA4 DPY19L1 DPYSL3 DRD3 DSC1 DSCC1 DTL DTNB DUSP1
DUSP12 DUSP14 DUSP21 DUSP22 DUSP7 DUT DVL3 DYNC2I1 DYNC2LI1 DYRK3 EAF2 EBNA1BP2 ECH1 ECPAS ECT2 EDN2 EED EFNA2 EFNA4 EGR3 EI24 EIF1AX EIF1AY EIF2AK3 EIF2B1
EIF4A1 EIF4A3 ELAPOR1 ELAVL3 ELF4 ELOA2 ELOVL2 ELP1 EMC3 EMC6 EMC7 EMP3 EMSY ENDOG ENOSF1 ENOX1 ENTPD7 EPHX1 EPPIN ERAP1 ERAP2 ERBIN ERC1 ERCC6L ERCC8
ERI2 ETV4 EVI2A EXOC6B EXT2 F13B F3 FADS2 FAF1 FAHD2A FAHD2B FAM114A2 FAM135A FAM168B FAM193A FAM20B FAM3A FANCC FARP1 FASLG FBLN5 FBXL6 FBXO24 FBXO28 FBXO3
FBXO5 FCGR1BP FCN2 FDFT1 FDXR FES FGF23 FGF9 FGFR3 FGGY FGL2 FHL5 FICD FIG4 FKBP14 FKBP2 FKBP9 FKBP9P1 FKRP FKTN FMO3 FN1 FNDC3B FOLH1 FOLR2
FOXD2 FOXE1 FOXF2 FOXG1 FOXM1 FRS3 FSTL1 FTH1 FUT8 FZD5 G6PD GABARAP GABBR1 GABRA3 GABRB3 GABRE GABRG3 GADD45A GADD45GIP1 GAL3ST1 GALK1 GALNT11 GALNT7 GALR2 GALR3
GALT GAS2 GASK1B GATA2 GBP2 GCH1 GCNT2 GDAP1 GDE1 GDF10 GDF11 GDI1 GEM GET1 GET3 GFOD2 GFUS GGH GHSR GID4 GINS1 GINS4 GJA5 GKN1 GLI2
GLRX GLRX2 GMNN GNA13 GNB3 GNB5 GNL3 GNRHR GP1BB GPALPP1 GPATCH2 GPBP1L1 GPC4 GPNMB GPR107 GPR135 GPR17 GPR183 GPR22 GPR27 GPR39 GPR63 GPRC5A GPX4 GRB14
GRB7 GREB1 GREB1L GREM2 GRHL2 GRIK2 GRM8 GRTP1 GRWD1 GSDME GSPT2 GSTA1 GSTP1 GSTT2 GSTT2B GTF2A2 GTF2IRD2 GTF2IRD2B GTPBP4 GUF1 GUSB GYS1 H1-3 H2BC10 H2BC18
H2BC4 H4C14 H4C15 HADH HAGH HDAC5 HECA HECTD3 HEMK2 HERPUD1 HEXA HEXB HGD HIPK1 HLA-DQB2 HMGN5 HMOX1 HNRNPM HOXB1 HOXB7 HOXC4 HPS4 HROB HSD11B1 HSD17B11
HSD17B14 HSD17B2 HSD3B1 HSF1 HSF2 HSF4 HSPA12A HSPA1L HSPA4 HSPB7 HTRA1 HTT IAPP IBSP ICAM5 ICE1 ID1 IDH2 IDI1 IER5 IFI16 IFI44 IFIH1 IFITM3 IFNG
IFNGR2 IFRD1 IFRD2 IGF2R IGFBP4 IGFLR1 IGHMBP2 IGSF3 IGSF6 IKZF1 IL12A IL13RA2 IL17RB IL17RC IL1R2 IL20RA IL22RA1 IL3 IL33R IL36RN IL7R IMP3 IMPG1 ING2 INHA
INKA2 INPP5A INPP5B INPP5D INPP5J INPP5K INSL4 INSR INTS7 IRGC ISOC2 ITFG1 ITGA3 ITGAX ITGB2 ITM2A IVNS1ABP JAM2 JCAD JOSD1 JUN KANK2 KANSL3 KAT2B KCNA5
KCND1 KCNF1 KCNH4 KCNN2 KCNQ2 KCTD14 KCTD9 KDM4A KDM5D KDM7A KEAP1 KHDC1 KHK KIAA0232 KIF1B KIF1C KIF21B KIF4A KIFC3 KIR3DX1 KLHL21 KLHL24 KLRC1 KLRC2 KLRC4
KREMEN2 KRT18 KRT222 KRT32 KRT4 KRT8 KRTAP5-3 KRTAP5-7 L1CAM LACTB2 LAMA3 LAMP3 LBH LCAT LDB2 LETM1 LGALSL LGMN LHX6 LIAS LIF LIG1 LIG4 LILRA4 LIN28A
LMAN2L LMCD1 LMNB1 LONP1 LPCAT1 LRFN3 LRP1B LRP4 LRPAP1 LRRC17 LRRC2 LRRC20 LRRC40 LRRC8D LRRC8E LSAMP LSM1 LSM3 LTA4H LUC7L LY6D LYZ MADD MAFG MAGEA11
MAGEA9 MAGEA9B MAGEC3 MAGIX MAGT1 MANSC1 MAP1LC3C MAP2K4 MAP3K12 MAP4K3 MAPKAP1 MARCHF1 MARCHF3 MAST4 MAT2B MATN3 MATR3 MB MBIP MCC MCM3 MCMBP MCTP2 MCUB MCUR1
MDH1 MEAF6 MED22 MED23 MED31 MED9 MEF2C MEF2D MEGF8 MEP1A METRN METTL16 METTL9 MFHAS1 MFSD12 MGP MGST3 MIA3 MICU2 MINAR1 MIR22HG MKNK1 MLNR MLXIP MMD
MME MMP10 MMP8 MNAT1 MNDA MORC4 MPC1 MPC2 MPDU1 MPDZ MPHOSPH8 MPI MPV17 MREG MRM1 MRPL18 MRPL22 MRPL58 MRPS15 MRPS16 MRPS18B MRPS2 MRPS28 MRPS34 MSMO1
MT1HL1 MT1M MT1P3 MTARC2 MTCH2 MTCP1 MTERF1 MTERF4 MTHFS MTREX MTX1 MUC7 MVD MXI1 MYBBP1A MYBPC1 MYEF2 MYOG MYT1L NAA40 NAA50 NABP1 NACC2 NAE1 NAGK
NARS2 NAT1 NCAM2 NCAPG2 NCBP1 NDUFA1 NDUFA5 NDUFB1 NDUFB11 NDUFB4 NDUFB5 NDUFS7 NDUFS8 NEK9 NELFCD NELFE NET1 NFE2L2 NFKB1 NFKBIE NKX2-2 NKX2-5 NKX3-2 NLGN4X NMD3
NME5 NMRK1 NMRK2 NOC3L NOP10 NOP2 NOX3 NPRL2 NPTN NPTXR NR0B2 NR2E1 NR4A3 NRBP1 NRDC NRN1 NSF NSL1 NSMAF NT5DC2 NTNG1 NTSR1 NUBP2 NUCB2 NUDC
NUP153 NVL NXPH4 NYX OAZ1 OAZ2 ODAM ODF2 OFD1 OR10H1 OR10H2 OR10H5 OR1A2 OR2F2 OR2J3 OR2S2 OR2W1 OSTF1 OSTM1 OTC OTULINL OXA1L OXCT1 OXSR1 P2RX2
P2RY6 PACRG PAF1 PAK1 PAK6 PANK3 PAPPA PAQR4 PAQR6 PARK7 PARP4 PARP6 PBLD PBX3 PBXIP1 PCBP3 PCCA PCCB PCDHA11 PCDHA4 PCDHA6 PCDHB8 PCLAF PCNA PCNT
PCOLCE2 PCOTH PCSK1 PCYOX1 PDCL3 PDE11A PDE12 PDGFB PDGFRA PDGFRL PDHA2 PDHX PDIA5 PDK1 PDK4 PDLIM1 PDSS2 PER3 PEX11A PEX5L PFDN5 PFKFB3 PFKP PFN2 PHF24
PHGDH PHKA2 PHLDA2 PHLPP2 PIAS2 PIDD1 PIGA PIK3CG PIM2 PIP5K1C PITPNC1 PKD2 PKIA PKN1 PLAG1 PLCB2 PLCB4 PLCH2 PLEKHA1 PLGRKT PLPP1 PLS1 PLXNA2 PLXNA4 PLXNC1
PMF1 PMP22 PMPCA PNKP PNMT PNOC PODNL1 PODXL POFUT2 POGLUT2 POLA1 POLD4 POLE3 POLG POLR2F POLR2G POLR2H POM121L1P POMP POP4 POTEF POTEG POTEJ POU2F1 POU2F3
POU4F1 POU4F3 PPAT PPIC PPM1D PPP1R14B PPP2R2A PPT1 PQBP1 PRDM13 PRICKLE3 PRKN PRPS2 PRR14 PRR4 PRR5L PRR7 PRRG3 PRSS16 PRY PRY2 PRYP3 PRYP4 PSAT1 PSMB7
PSMB8 PSMC1 PSMC4 PSMC6 PSMD5 PSMD7 PSME1 PSTPIP2 PTCD3 PTPN1 PTPRJ PTPRO PTRH2 PUS7 PVALB QARS1 QDPR QPRT RAB11FIP1 RAB23 RAB27A RAB30 RAB32 RAB36 RAB3A
RAB3GAP1 RAB40B RAB8A RABGGTA RABL3 RACGAP1 RAD51C RAD51D RAD54L RAD54L2 RAE1 RAI14 RAMP2-AS1 RAP1B RAPGEF4 RASAL2 RASGRF1 RASIP1 RASSF9 RBM12B RBM19 RBM3 RBM41 RBMS2 RBMY1F
RBMY1HP RCBTB1 RCBTB2 RCN2 RECQL RELB REPIN1 RFX7 RGCC RGS20 RGS3 RIPK4 RMI1 RNASE1 RNASE6 RNASEH1 RNASET2 RNF111 RNF125 RNF144A RNF187 RNF2 RNF24 RNF38 ROGDI
ROM1 RORB RORC ROS1 RPA3 RPGRIP1 RPL28 RPL39 RPL6 RPLP1 RPN1 RPRD2 RPS6KA6 RPS6KB2 RPS6KC1 RRAGC RRAS2 RRP15 RRS1 RSAD2 RSRP1 RTCB RTL10 RTL8A RUVBL1
RXFP3 RXRB RYR3 S100A1 S100A2 S100A7 S100A7A S100P SACM1L SAFB SALL1 SAMD14 SAXO6 SCAND2P SCARA3 SCGB1D1 SCGB1D2 SCN2A SCO2 SCP2 SDC3 SDHAF3 SDHB SEC22A SEC61A2
SEC61G SECISBP2 SELENBP1 SEM1 SEPTIN7 SERPINB1 SERPINB2 SERPINB5 SERPINH1 SERPINI2 SESN1 SETD5 SF3B2 SF3B3 SFMBT1 SFRP4 SH2B3 SH3BP1 SH3GL2 SHISAL1 SHOC2 SI SIDT1 SIPA1 SIRAL2
SIX1 SIX5 SKIL SLAMF1 SLBP SLC10A3 SLC13A4 SLC16A4 SLC17A5 SLC17A6 SLC1A6 SLC22A13 SLC22A8 SLC25A23 SLC25A28 SLC26A4 SLC27A6 SLC28A1 SLC2A4RG SLC2A6 SLC30A10 SLC34A2 SLC35C1 SLC35D2 SLC35F5
SLC38A10 SLC38A6 SLC39A6 SLC3A2 SLC67A2 SLC6A14 SLC6A16 SLC6A9 SLC9D1 SLCO1B1 SLFN12 SMAD6 SMAD7 SMARCE1 SMC4 SMG6 SMN1 SMN2 SMNDC1 SMPD3 SMPDL3A SMS SMYD2 SNAI1 SNAP91
SNAPC5 SND1 SNORA70 SNRNP70 SNRPC SNRPD1 SNRPN SNURF SNX2 SORCS3 SOWAHC SOX3 SOX5 SP4 SPAG1 SPATA6 SPC25 SPECC1L SPOUT1 SPRR1A SPRY1 SPRY2 SREK1IP1 SRF SRGN
SRP14 SRP9 SRP9P1 SRPX SRRM2 SSH1 SSX7 ST18 ST8SIA2 STAG1 STARD5 STARD7 STAT6 STIL STK16 STK26 STOML2 STON1-GTF2A1L STUB1 STX12 STX1A STXBP3 SUCO SUGCT SULT1B1
SUN1 SUPT3H SUPT5H SUSD5 SV2B SYNCRIP SYNE1 SYNE2 TAC3 TADA3 TAF4B TAF9 TAF9B TAFAZZIN TAGLN TAGLN3 TARBP2 TAS2R10 TAS2R13 TAS2R9 TASOR2 TASP1 TAX1BP3 TBC1D2B TBCCD1
TCEAL1 TCEAL9 TCF12 TCN1 TCTA TCTN2 TDRD7 TEAD3 TERF2 TESK1 TEX2 TEX30 TFB2M TFEB TFPT TGFB1I1 TGFBI TGM1 THAP10 THAP3 THOC7 TIA1 TIGAR TIMM10 TIMP1
TINF2 TIPARP TIPRL TK1 TKFC TLE4 TLR1 TLX1 TLX3 TM9SF3 TMC7 TMCC2 TMED5 TMEM131L TMEM132A TMEM156 TMEM165 TMEM168 TMEM187 TMEM208 TMEM230 TMEM248 TMEM41B TMEM50A TMEM50B
TMEM62 TMEM74B TMPRSS11E TMPRSS6 TMSB15A TMX4 TNFAIP3 TNFRSF11A TNFSF15 TNFSF9 TNKS TNP2 TNS2 TNS4 TOM1L2 TOP1 TOP2B TOR1B TOR4A TOX TP53I3 TP53TG5 TPD52L2 TPM3 TPO
TPPP TPRKB TRAF1 TRAF3 TRAFD1 TRAM2 TRANK1 TRAPPC13 TRAPPC3 TRAPPC6A TRIB1 TRIB3 TRIM13 TRIM17 TRIM22 TRIM44 TRIM58 TRIM6 TRIM6-TRIM34 TRIM68 TRIOBP TRIP6 TRMT11 TRMT2A TRMT2B
TRPC4 TRPC7 TRPM1 TRPS1 TRPV6 TSC22D2 TSEN34 TSFM TSGA10 TSHB TSKU TSLIG3A TSPAN12 TSPAN13 TSPAN3 TTI2 TUBD1 TUBGCP4 TULP2 TUSC3 TXK TXNRD1 TYMS UBB UBE2E1
UBE2K UBE2V2 UBE3C UBL3 UBQLN3 UFC1 UFSP2 UGDH UGT2A1 UNC13A UNC93B1 UPF3B UQCRC2 URB2 USB1 USP14 USP18 USP20 USP3 USP32P1 USP6 UXT VAMP7 VANGL1 VAV1
VCP VEGFD VIM VIPAS39 VNN2 VPREB1 VPS13C VPS33A VPS54 VTN WARS1 WASF2 WASHC3 WASHC4 WDHD1 WDR25 WDR4 WDR83OS WDR91 WFDC6 WHAMMP3 WLS WRAP73 XDH XK
XRCC2 YAP1 YIF1A YIPF5 YOD1 ZBED1 ZBTB18 ZBTB20 ZBTB25 ZBTB38 ZC3H4 ZCCHC8 ZDHHC7 ZFPM2 ZFY ZKSCAN3 ZKSCAN7 ZMAT4 ZNF133 ZNF136 ZNF140 ZNF141 ZNF195 ZNF23 ZNF324B
ZNF35 ZNF423 ZNF468 ZNF480 ZNF548 ZNF549 ZNF551 ZNF556 ZNF573 ZNF584 ZNF652 ZNF672 ZNF696 ZNF81 ZNF839 ZNF84 ZNF85 ZNF862 ZNHIT1 ZNHIT2 ZSCAN16 ZWINT

Weak evidence from Microarray, PMID 19569050 (1):
EP300

Weak evidence from Next Generation Sequencing (NGS), qRT-PCR, PMID 27570566 (1):
SOCS6

Weak evidence from PAR-CLIP, HITS-CLIP, PMID 21572407 (1):
UBR3

Weak evidence from PAR-CLIP, PMID 20371350 (13):
BMAL2 STRADB TSHZ1 TMEM254 ARF1 CSTF2 SMIM9 BMP2K WNK1 SDE2 NSA2 ATP2B1 CDV3

Weak evidence from PAR-CLIP, PMID 21572407 (15):
- PDCD10 (programmed cell death 10)
- ALG1 (ALG1 chitobiosyldiphosphodolichol beta-mannosyltransferase)
- SLC25A36 (solute carrier family 25 member 36)
- SFPQ (splicing factor proline and glutamine rich)
- ZBTB24 (zinc finger and BTB domain containing 24)
- EPB41L3 (erythrocyte membrane protein band 4.1 like 3)
- GSK3B (glycogen synthase kinase 3 beta)
- ZNF410 (zinc finger protein 410)
- PPP1R15B (protein phosphatase 1 regulatory subunit 15B)
- TUB (TUB bipartite transcription factor)
- KIAA0408 (KIAA0408)
- FAABTP (fatty acid amide binding transmembrane protein)
- ZNF608 (zinc finger protein 608)
- RHOQ (ras homolog family member Q)
- MTCL3 (MTCL family member 3)

Weak evidence from PAR-CLIP, PMID 22012620 (8):
B3GALT5, GALNT3, KMT5A, LRRTM4, MAD2L1, MAP1B, PPP2R5D, ZNF451

Weak evidence from PAR-CLIP, PMID 22100165 (4):
- MAPK6 (mitogen-activated protein kinase 6)
- ARMH4 (armadillo like helical domain containing 4)
- OTUD4 (OTU deubiquitinase 4)
- ZNF772 (zinc finger protein 772)

Weak evidence from PAR-CLIP, PMID 23446348 (3):
- DEPDC1 (DEP domain containing 1)
- BRCA1 (BRCA1 DNA repair associated)
- E2F7 (E2F transcription factor 7)

Weak evidence from PAR-CLIP, PMID 23592263 (19):
- AGPAT5 (1-acylglycerol-3-phosphate O-acyltransferase 5)
- BLOC1S2 (biogenesis of lysosomal organelles complex 1 subunit 2)
- CD55 (CD55 molecule (Cromer blood group))
- CES2 (carboxylesterase 2)
- CKS2 (CDC28 protein kinase regulatory subunit 2)
- CREBRF (CREB3 regulatory factor)
- DDIT4 (DNA damage inducible transcript 4)
- EDEM3 (ER degradation enhancing alpha-mannosidase like protein 3)
- ETF1 (eukaryotic translation termination factor 1)
- GTF2A1 (general transcription factor IIA subunit 1)
- KLHL15 (kelch like family member 15)
- LOXL2 (lysyl oxidase like 2)
- SERP1 (stress associated endoplasmic reticulum protein 1)
- SLC26A2 (solute carrier family 26 member 2)
- TAF13 (TATA-box binding protein associated factor 13)
- TMTC3 (transmembrane O-mannosyltransferase targeting cadherins 3)
- UQCR11 (ubiquinol-cytochrome c reductase, complex III subunit XI)
- ZBTB45 (zinc finger and BTB domain containing 45)
- ZNF426 (zinc finger protein 426)

Weak evidence from PAR-CLIP, PMID 24398324 (5):
- ZNF664 (zinc finger protein 664)
- MTDH (metadherin)
- FRAT2 (FRAT regulator of Wnt signaling pathway 2)
- CHEK2 (checkpoint kinase 2)
- ADAM17 (ADAM metallopeptidase domain 17)

Weak evidence from PAR-CLIP, PMID 26701625 (3):
- ADGRG7 (adhesion G protein-coupled receptor G7)
- HSPA8 (heat shock protein family A (Hsp70) member 8)
- PHLDA1 (pleckstrin homology like domain family A member 1)

Weak evidence from PAR-CLIP, PMID 27292025 (13):
- MINDY1 (MINDY lysine 48 deubiquitinase 1)
- TPMT (thiopurine S-methyltransferase)
- RRP36 (ribosomal RNA processing 36)
- CAPZA1 (capping actin protein of muscle Z-line subunit alpha 1)
- ZNF669 (zinc finger protein 669)
- KIF3A (kinesin family member 3A)
- NUP42 (nucleoporin 42)
- TMEM154 (transmembrane protein 154)
- RABGAP1L (RAB GTPase activating protein 1 like)
- ITGA2 (integrin subunit alpha 2)
- GRK2 (G protein-coupled receptor kinase 2)
- METTL2B (methyltransferase 2B, tRNA N3-cytidine)
- EID2B (EP300 interacting inhibitor of differentiation 2B)

Weak evidence from Sequencing, PAR-CLIP, PMID 20371350 (10):
RNF6, ADM, MDM2, HAUS8, SACS, MAT2A, VANGL2, CREBZF, TBC1D13, PMAIP1

Weak evidence from Sequencing, PMID 20371350 (53):
PPTC7 SIRT4 JARID2 RTF1 SSH2 CHERP ZNF207 G3BP2 GSR FKBP1B BEND4 BMPR2 PTP4A1 DDX3X SLC5A3 FBXO11 ELAVL2 CYRIB REEP3 KMT2C PACC1 RARS2 AGPAT3 SLC19A2 RAP2C
DNAJC11 NIP7 GFOD1 TXLNA HOXA9 CNOT4 SLC25A44 RSRC2 SLC7A11 ICMT GGA3 CA2 ADARB1 MCL1 POLR3G FAM107B NUFIP2 DCAF8 TRIM65 PPP3R1 TRAM1 TIMCC SRSF6 ARK2N MESD
TET3 DDX6 CACNB4

Weak evidence from pSILAC, PMID 23939832 (3):
- CNOT12 (CCR4-NOT transcription complex subunit 12)
- COL12A1 (collagen type XII alpha 1 chain)
- CPSF7 (cleavage and polyadenylation specific factor 7)

Weak evidence from qRT-PCR, ELISA, PMID 34185228 (1):
- TGFB1 (transforming growth factor beta 1)

Weak evidence from qRT-PCR, PMID 34185228 (1):
SMAD4

microRNA: hsa-miR-26b-5p
